Organism: Escherichia coli
Category: Metabolite Pathway / Signaling

## Summary
The ribF-ileS-lspA-fkpB-ispH operon in E. coli contains five genes that encode for various proteins. There are currently no known activators and repressors of this operon. The first gene, ribF, encodes for a bifunctional riboflavin kinase and FMN adenylyltransferase. In the cell, it is used to convert riboflavin to FMN, and then FMN to FAD. The second gene, ileS, encodes the isoleucine tRNA ligase or synthetase, which catalyzes the attachment of the amimno acid isoleucine onto its tRNA, forming a charged tRNA. The third gene, lspA, encodes a lipoprotein signal peptidase. This protein cleaves signal peptides from prolipoproteins, forming the mature lipoprotein, as well as a free signal peptide which is then degraded. The fourth gene, fkpB, encodes a peptidyl-prolyl cis-trans isomerase which works as an isomerase, and also posesses a chaperone activity, assisting in the folding of several ribosomal proteins. The final gene, ispH, encodes 1-hydroxy-2-methyl-2-(E)-butenyl 4-diphosphate (HMBPP) reductase. This protein catalyzes the conversion of HMBPP into both dimethylallyl diphosphate (DMAPP) and isopentenyl diphosphate (IPP) as part of the methylerythritol phosphate pathway involved in isoprenoid biosynthesis.

## Reactions and transport
1. Lipoprotein signal peptidase => Lipoprotein signal peptidase (lspA); in Cytosol
2. Promoter => Riboflavin biosynthesis protein RibF; in Cytosol
3. Riboflavin biosynthesis protein RibF => Riboflavin biosynthesis protein ribF (ribF); in Cytosol
4. 1-hydroxy-2-methyl-2-(E)-butenyl 4-diphosphate reductase => ρ-independent terminator; in Cytosol
5. 1-hydroxy-2-methyl-2-(E)-butenyl 4-diphosphate reductase => 4-hydroxy-3-methylbut-2-enyl diphosphate reductase (ispH); in Cytosol
6. Peptidyl-prolyl cis-trans isomerase FkpB => FKBP-type 16 kDa peptidyl-prolyl cis-trans isomerase (fkpB); in Cytosol
7. Isoleucine--tRNA ligase => Isoleucyl-tRNA synthetase (ileS); in Cytosol

## Proteins
Lipoprotein signal peptidase (lspA, P00804); Isoleucyl-tRNA synthetase (ileS, P00956); FKBP-type 16 kDa peptidyl-prolyl cis-trans isomerase (fkpB, P0AEM0); 4-hydroxy-3-methylbut-2-enyl diphosphate reductase (ispH, P62623); Riboflavin biosynthesis protein ribF (ribF, P0AG40)

## References
PMID 2985604, PMID 26070674, PMID 1630901, PMID 9278503, PMID 6390679, PMID 7929087, PMID 6378662, PMID 6374664, PMID 2011499, PMID 12706830, PMID 11818558, PMID 8475100, PMID 2690013, PMID 1437569

Pathway: Operon: tRNA Synthetase & Peptidase (SMP0001887, PW001873)